Compound: L-Arabinofuranose
KEGG compound C06115

[Properties]
* Formula: C5H10O5
* Exact mass: 150.0528
* Mol weight: 150.13

[Classification]
* Nucleotide sugars [br08020.html] > Monosaccharides vs nucleotides

[Comment]
* L-Arabinopyranose
* L-Arabinose (open-chain)
* beta-L-Arabinofuranose

[Cross-references]
* PubChem: 8377
* ChEBI: 6178
* PDB-CCD: AHR[PDBj] FUB[PDBj]
* J-GLOBAL: J1.342.746A
